hsa-miR-377-5p
Homo sapiens, miRTarBase

Content: experimentally tested microRNA to target interactions; genes are those of the organism named

Weak evidence from HITS-CLIP, PMID 19536157 (11):
- ATXN3 (ataxin 3)
- BTNL3 (butyrophilin like 3)
- CYP4F11 (cytochrome P450 family 4 subfamily F member 11)
- MAPK8IP2 (mitogen-activated protein kinase 8 interacting protein 2)
- PPP3CC (protein phosphatase 3 catalytic subunit gamma)
- RARS2 (arginyl-tRNA synthetase 2, mitochondrial)
- RILPL1 (Rab interacting lysosomal protein like 1)
- RNF145 (ring finger protein 145)
- SLC4A1AP (solute carrier family 4 member 1 adaptor protein)
- TPCN2 (two pore segment channel 2)
- ZNF549 (zinc finger protein 549)

Weak evidence from HITS-CLIP, PMID 22927820 (3):
- ZNF716 (zinc finger protein 716)
- SPRED1 (sprouty related EVH1 domain containing 1)
- HNRNPU (heterogeneous nuclear ribonucleoprotein U)

Weak evidence from HITS-CLIP, PMID 23313552 (41):
BRMS1L, MTHFD1, MYLK3, DCAF15, SNX4, EIF2S3, FNIP1, GNG4, NNMT, CCDC80, SLC27A1, ZNF117, TRIM72, B4GALT7, NIF3L1, PLCXD1, PSD4, PTK6, TRUB2, ADNP2, OSMR, ZNF850, SNRPD1, ADH5, PRR13,
CCDC38, ZNF749, SUMO2, GAPVD1, KLHL30, SLC25A32, MOCS3, GOLGA1, IRAK1BP1, RAB33B, RAB19, COX6B1, CCNB1, GSTCD, PDK3, ZMYM1

Weak evidence from HITS-CLIP, PMID 23706177 (35):
CEP57L1, CIITA, COX18, DMAC2L, DNAH9, F2RL2, HRH4, IBA57, INTS7, JAM2, KAT7, KATNAL1, MACC1, MCUR1, MRO, MRPS10, MTX3, PCCB, PLAAT3, PRICKLE1, PRORP, RFC2, SCAMP4, SCN3B, SCRG1,
SMS, STX2, TFCP2, THBS1, TMEM154, TRMT9B, VHLL, ZDBF2, ZNF383, ZNF578

Weak evidence from HITS-CLIP, PMID 23824327 (16):
- CDH7 (cadherin 7)
- CNBP (CCHC-type zinc finger nucleic acid binding protein)
- DENND5B (DENN domain containing 5B)
- FBXW2 (F-box and WD repeat domain containing 2)
- FNBP1 (formin binding protein 1)
- MAK (male germ cell associated kinase)
- METTL14 (methyltransferase 14, N6-adenosine-methyltransferase non-catalytic subunit)
- NRXN3 (neurexin 3)
- OSBPL2 (oxysterol binding protein like 2)
- PLCE1 (phospholipase C epsilon 1)
- SIGLEC9 (sialic acid binding Ig like lectin 9)
- SLC24A4 (solute carrier family 24 member 4)
- SNX1 (sorting nexin 1)
- TPM3 (tropomyosin 3)
- TRIM71 (tripartite motif containing 71)
- ZNF500 (zinc finger protein 500)

Weak evidence from HITS-CLIP, PMID 24374217 (23):
- ACSL3 (acyl-CoA synthetase long chain family member 3)
- ARHGEF3 (Rho guanine nucleotide exchange factor 3)
- BAZ2B (bromodomain adjacent to zinc finger domain 2B)
- CAPN13 (calpain 13)
- CC2D1A (coiled-coil and C2 domain containing 1A)
- CHDH (choline dehydrogenase)
- CPEB4 (cytoplasmic polyadenylation element binding protein 4)
- DICER1 (dicer 1, ribonuclease III)
- DLG5 (discs large MAGUK scaffold protein 5)
- DLGAP4 (DLG associated protein 4)
- E2F4 (E2F transcription factor 4)
- EIF4G3 (eukaryotic translation initiation factor 4 gamma 3)
- G6PC2 (glucose-6-phosphatase catalytic subunit 2)
- GNAS (GNAS complex locus)
- LRCH4 (leucine rich repeats and calponin homology domain containing 4)
- MAPRE2 (microtubule associated protein RP/EB family member 2)
- PAN2 (poly(A) specific ribonuclease subunit PAN2)
- PTPN3 (protein tyrosine phosphatase non-receptor type 3)
- RRAGD (Ras related GTP binding D)
- SKIC3 (SKI3 subunit of superkiller complex)
- SLC25A28 (solute carrier family 25 member 28)
- USP6NL (USP6 N-terminal like)
- ZMAT5 (zinc finger matrin-type 5)

Weak evidence from HITS-CLIP, PMID 24906430 (2):
NOP14, TBC1D24

Weak evidence from HITS-CLIP, PMID 27418678 (4):
PTCD3 TRAPPC2 CASTOR2 SP110

Weak evidence from PAR-CLIP, PMID 20371350 (5):
- TRAF6 (TNF receptor associated factor 6)
- MSL2 (MSL complex subunit 2)
- HNRNPDL (heterogeneous nuclear ribonucleoprotein D like)
- PARP2 (poly(ADP-ribose) polymerase 2)
- TAF8 (TATA-box binding protein associated factor 8)

Weak evidence from PAR-CLIP, PMID 21572407 (14):
- BMP3 (bone morphogenetic protein 3)
- CDCA4 (cell division cycle associated 4)
- CLEC7A (C-type lectin domain containing 7A)
- CNNM4 (cyclin and CBS domain divalent metal cation transport mediator 4)
- DSTN (destrin, actin depolymerizing factor)
- DUSP28 (dual specificity phosphatase 28)
- ENTPD5 (ectonucleoside triphosphate diphosphohydrolase 5)
- NCBP3 (nuclear cap binding subunit 3)
- NCR3LG1 (natural killer cell cytotoxicity receptor 3 ligand 1)
- NUP155 (nucleoporin 155)
- PEX11B (peroxisomal biogenesis factor 11 beta)
- RHEBP1 (RHEB pseudogene 1)
- RSL1D1 (ribosomal L1 domain containing 1)
- SYAP1 (synapse associated protein 1)

Weak evidence from PAR-CLIP, PMID 22012620 (2):
- MOCOS (molybdenum cofactor sulfurase)
- SKP1 (S-phase kinase associated protein 1)

Weak evidence from PAR-CLIP, PMID 22100165 (12):
MED21, INIP, THAP1, THUMPD3, UQCC6, PRPF4, CRNKL1, TAB2, LNPK, GASK1B, CDADC1, TMEM196

Weak evidence from PAR-CLIP, PMID 22291592 (2):
- LBR (lamin B receptor)
- SOAT2 (sterol O-acyltransferase 2)

Weak evidence from PAR-CLIP, PMID 23446348 (28):
- NCKIPSD (NCK interacting protein with SH3 domain)
- BMP8A (bone morphogenetic protein 8a)
- SLC35E1 (solute carrier family 35 member E1)
- SPTLC2 (serine palmitoyltransferase long chain base subunit 2)
- PRPS1L1 (phosphoribosyl pyrophosphate synthetase 1 like 1)
- CDK19 (cyclin dependent kinase 19)
- TIGAR (TP53 induced glycolysis regulatory phosphatase)
- PRKAR2A (protein kinase cAMP-dependent type II regulatory subunit alpha)
- EBNA1BP2 (EBNA1 binding protein 2)
- LRRC58 (leucine rich repeat containing 58)
- CTSB (cathepsin B)
- SAMD8 (sterile alpha motif domain containing 8)
- ZNF514 (zinc finger protein 514)
- CERT1 (ceramide transporter 1)
- SMC5 (structural maintenance of chromosomes 5)
- PGPEP1 (pyroglutamyl-peptidase I)
- NPAP1 (nuclear pore associated protein 1)
- TRIM66 (tripartite motif containing 66)
- SPTBN2 (spectrin beta, non-erythrocytic 2)
- CDC14B (cell division cycle 14B)
- PTBP2 (polypyrimidine tract binding protein 2)
- CASP10 (caspase 10)
- PFAS (phosphoribosylformylglycinamidine synthase)
- STX7 (syntaxin 7)
- OR7D2 (olfactory receptor family 7 subfamily D member 2)
- DBT (dihydrolipoamide branched chain transacylase E2)
- MXI1 (MAX interactor 1, dimerization protein)
- IGF1 (insulin like growth factor 1)

Weak evidence from PAR-CLIP, PMID 23592263 (127):
ABHD14B, ACOT9, ACSBG1, ACTR1A, AGTRAP, AHR, AP1S3, ARHGEF2, ARPP19, ATG12, ATG13, ATP5F1A, ATP5MJ, AVL9, BPTF, C3, CARD8, CARNMT1, CCDC117, CCDC125, CDC5L, CEP97, CLCC1, CLDND1, COL8A1,
CPA4, CRLF3, CYP2B6, DCPS, DDX19A, DISC1, DNAL1, DPH2, DPM2, DTX3L, DUSP19, FAM162A, FKBP5, FRMD8, GABPB1, GABRR2, GDE1, GEMIN6, GLG1, GM2A, GNL3L, GPRASP3, GSR, GTF2F1, GUF1,
HAVCR1, HERPUD1, HSD3B7, HSPA6, IFNAR1, IFNLR1, KBTBD12, KRR1, KRT8, LGSN, LYRM4, MARVELD2, MPL, MPLKIP, MRPS14, MXRA7, NARF, NDRG3, NEDD4L, NME1-NME2, NME2, NMNAT1, NOM1, NT5DC3, NUFIP2,
OTULINL, PGAM5, PHF5A, POFUT2, PTGES3L, PTPRF, RBBP8, RFTN2, RHD, RHOB, RNF126, SACK1B, SCO1, SEC24A, SERAC1, SIKE1, SLC25A33, SLC35F6, SLFN12L, SMAD5, SPPL2A, SRGAP1, SRRD, SRSF1, STK17B,
TASOR, TBC1D5, TFDP2, TFPI, TIFA, TIPIN, TOR1B, TRIB1, TTC39B, UBE2S, UGGT1, WDR26, XPOT, ZC3H6, ZFAND4, ZFP69B, ZFX, ZNF17, ZNF264, ZNF385A, ZNF573, ZNF585B, ZNF587, ZNF639, ZNF70,
ZNF843, ZNRF3

Weak evidence from PAR-CLIP, PMID 24398324 (4):
- SNTN (sentan, cilia apical structure protein)
- NRBF2 (nuclear receptor binding factor 2)
- H2BC5 (H2B clustered histone 5)
- CDC50B (cell division cycle 50 P4-ATPase accessory subunit B)

Weak evidence from PAR-CLIP, PMID 26701625 (77):
ZNF570 IRGQ HP1BP3 GCM1 MRPL44 NANP CBS SNAPC3 ADAMTSL1 ULK2 FAHD1 ARPIN PRPS1 MICB TSPAN31 SCML2 ZNF726 RBM28 KIAA0513 KDM2A GPAT4 TOR2A TRIM6 PIGO C17orf75
ZBTB3 ARPIN-AP3S2 CDCP1 MYO18A PEA15 CHST1 TTC9C TYRO3 CD226 FBXW8 PCNP ALG9 RAD51 ZYG11A PLEKHG5 PELP1 EVI5 UQCC3 PRR14L SLX4 ZNF560 ATP8B2 PHF7 PCDHB16 MYPN
TERF1 MMACHC ZCCHC4 GEN1 LINC01556 AP3S2 ATP6V0E1 PIGW MAPKAPK5 SPEM1 WDR5B CD3G C11orf98 MTPAP PYCR1 TJAP1 SIAE SUPT7L SLC16A1 LILRA2 SBK1 SLC36A2 MYC ZNF584 HCAR1
SLC5A5 NUGGC

Weak evidence from PAR-CLIP, PMID 27292025 (163):
HELZ, CYP7B1, ATF7IP, CLN8, BNIP2, SFXN3, RBMS2, RSBN1L, TANK, TRIM45, STAT2, CCPG1, KIF3A, LAT2, ZNF619, MRPS21, HECW2, NUP205, ITGAX, TMED4, RANBP6, CBFA2T2, LAX1, PDK1, DSN1,
LILRA5, KCNE4, MCM9, SRSF7, CHMP1B, HACE1, RBSN, TMEM44, TTC39C, TRAF1, POLR3K, NUDT19, ANKMY1, TRPM6, L2HGDH, ZFP42, GJC1, RNF11, LYZ, ZNF35, ADSL, TMEM33, CDK9, SLC25A16, RAB5C,
STYX, CRCP, CLDN12, ZDHHC24, VCAM1, FOSL2, DENND2C, OCIAD2, QTRT2, RASA4, SPATS2L, TTC22, IMP4, SNTB2, SDHAF1, BMPR1A, GDPGP1, PKNOX1, IREB2, CEP43, PPM1K, OR2A4, SPCS3, GIPC1, MPZL3,
GNPTAB, HSP90B1, RC3H1, CPM, LIPH, NCAPG2, FBXO48, VPS18, FECH, RGS9BP, ADA2, AGAP9, ESCO2, PPP1R12B, TXNDC15, VPS53, PLEKHG3, FZD4, SPTLC3, NKAP, ZNF835, MRNIP, OPRK1, PTGR2, GGCX,
TNNI1, LPIN3, LIPG, CDR1, MED29, TMPRSS12, GTPBP3, LPAR2, GLP2R, DOCK11, SLC27A4, SLC30A7, EEF2K, CHP1, CYTH2, VENTX, GCNT3, CAND1, DHODH, AQP6, WFDC8, PTDSS2, TACO1, GARIN1A, SLC12A8,
C6orf132, ARL5A, SUSD1, TGIF1, MAN1C1, ABCF1, FLCN, TAT, ABCF3, ATP6V0A2, MAGI3, RNF125, MRPS23, RTL8C, GPALPP1, C1GALT1C1, GLMP, MYOM2, ABCG8, DNTTIP2, GNPTG, MRRF, RAP2B, MED17, MAST3,
XTBD1, ARGFX, ATP1B4, PPP1R3G, RLIM, NUCB1, NAA30, FAM241A, FEM1A, RPL18A, HAUS3, ZBTB34, BKGD
